CAV2 (Homo sapiens): relations recorded in PhosphoSitePlus

CAV2 has its phosphorylation controlled by CSNK2A1 [PMID 12743374, 16527823, 17081983, 18081315, 18669648, 19835603 and 17 more]; SRC [PMID 12091389, 15504032, 18081315, 18180459, 18669648, 19835603 and 8 more].